Selp: innate immunity interactions
Curated in InnateDB. Organism: Mus musculus.

Selp interacts with Stat3 (physical association; Selp dna). chromatin immunoprecipitation assays, fibroblast, embryonic fibroblast cell line, PMID 19282476